# store-operated calcium entry regulator
KEGG ortholog K26236
Symbol: STIMATE, TMEM110

Functional classification:
- KEGG Orthology (KO) > Brite Hierarchies > Protein families: signaling and cellular processes > Transporters
- Transporters > Other transporters > Accessory factors involved in transport

Genes in model organisms:
- Homo sapiens (human): STIMATE-MUSTN1, STIMATE
- Mus musculus (house mouse): Stimate
- Rattus norvegicus (rat): Stimate
- Danio rerio (zebrafish): tmem110l, stimate

Cross-references:
- GO: 0005246
- TC: 8.A.65.1

References:
- Jing J et al. Proteomic mapping of ER-PM junctions identifies STIMATE as a regulator of Ca(2)(+) influx. Nat Cell Biol 17:1339-47 (2015) doi:10.1038/ncb3234
